One subsystem of iAM_Pb448, a genome-scale metabolic model of Plasmodium berghei: 2 reactions and 1 gene.
The model file names no subsystems; reactions are grouped by the subsystem or pathway that their identifiers have in BiGG, VMH, KEGG or MetaCyc, so a group may be only a fragment of its pathway.

reaction | equation | compartment | EC | gene rule | PMID
Geranylgeranyltranstransferase | Geranylgeranyl diphosphate + Isopentenyl diphosphate => All trans Pentaprenyl diphosphate + Diphosphate | cytosol | 2.5.1.81 | PBANKA_030080 | -
Trans pentaprenyltranstransferase | Isopentenyl diphosphate + All trans Pentaprenyl diphosphate => All trans Hexaprenyl diphosphate + Diphosphate | cytosol | 2.5.1.- | PBANKA_030080 | -

Subsystem: Terpenoid backbone biosynthesis